AMP biosynthesis via salvage pathway in Streptomyces scabiei

Class: Purine metabolism

Sub-pathway: AMP from ADP
Step 1 of 1: Adenylate kinase, gene adk, UniProt P43417, EC 2.7.4.3
  AMP + ATP = 2 ADP [RHEA:12973]
  Location: Cytoplasm
  Function: Catalyzes the reversible transfer of the terminal phosphate group between ATP and AMP. Plays an important role in cellular energy homeostasis and in adenine nucleotide metabolism.
  Evidence for the pathway: by similarity
